Maize Flavonoid Biosynthesis, Regulation, and Human Health Relevance: A Review
Maize Flavonoid Biosynthesis, Regulation, and Human Health Relevance: A Review. Héctor A. Peniche-Pavía, et al. Molecules. 2022 Aug;27(16):5166. PMC9413827, F5

Biosynthetic genes of flavone C-glycosides. The flavanones naringenin and eriodictyol are the initial substrates for the other flavonoid subgroups. There are two possible ways to generate C-glycosyl flavones, indirectly or directly, from any flavanone. The indirect pathway begins through flavanone-2-hydroxylase (ZmF2H, fnsii1, EC 1.14.14.162) opening the C-ring, producing a 3-oxo-dihydrochalcone. Then, UDP C-glycosyl transferase (ZmCGT, cgt1, EC 2.4.1.360) generates a glycosidic bond in the A-ring. Then, there is a dehydration reaction (spontaneous or enzymatic) that produces the C6-flavone glycoside. The direct pathway firstly involves flavone synthase I (ZmFNSII-2, fnsii2, EC 1.14.20.5) and flavone synthase II (ZmFNSII-1, fnsi2, EC 1.14.19.76) producing the same reaction by the addition of a double bond between C2 and C3 in the flavanone. Then, a flavone functions as a substrate for the UDP C-glycosyl transferase (ZmCGT, cgt1, EC 2.4.1.360). The enzymatic action of UDP-rhamnosyl transferase (ZmCGT, sm2, EC 2.4.1.159) and glucose 4,6 dehydratase (sm1, EC 4.2.1.76) produces either apimaysin or maysin. References: [,,].
